Xenopus shox2 regulates bmp4 upstream of mesoderm development
Organism: Xenopus laevis
Type: Gene Ontology causal activity model
Gene products: bmp4.L, dkk1.L, shox2.L, tbx5.L

Steps, upstream to downstream:
1. obsolete regulation of coreceptor activity, enabled by dkk1.L [over expression analysis: PMID 20858598]
   is causally upstream of or within, negative effect (-) Wnt signaling pathway [over expression analysis: PMID 20858598]
   is causally upstream of or within, positive effect (+) step 2 (tbx5.L DNA-binding transcription factor activity) [over expression analysis: PMID 20858598]
2. DNA-binding transcription factor activity, enabled by tbx5.L [mutant phenotype, over expression analysis: PMID 20858598]
   is causally upstream of or within, positive effect (+) step 3 (DNA-templated transcription) [mutant phenotype, over expression analysis: PMID 20858598]
3. DNA-templated transcription
   input: shox2.L [PMID 20858598]
   is causally upstream of or within, positive effect (+) heart development [mutant phenotype, over expression analysis: PMID 20858598]
4. DNA-binding transcription factor activity, enabled by shox2.L [over expression analysis: PMID 20858598]
   is causally upstream of or within, positive effect (+) step 5 (DNA-templated transcription) [over expression analysis: PMID 20858598]
5. DNA-templated transcription
   input: bmp4.L [PMID 20858598]
   is causally upstream of or within dorsal/ventral axis specification [over expression analysis: PMID 20858598]